3-chlorotoluene degradation II (MetaCyc pathway; reactions matched in BKMS-react)

1. 3-chlorotoluene + O2 + 2 reduced ferredoxin [iron-sulfur] cluster + 2 H+ = 3-chlorobenzyl alcohol + 2 oxidized ferredoxin [iron-sulfur] cluster + H2O
   enzyme: toluene methyl-monooxygenase (EC 1.14.15.26)
   note: natural substrates, generic, protein
   ids: MetaCyc RXN-9908; BRENDA BS442847
2. 3-chlorobenzyl alcohol + NAD+ = 3-chlorobenzaldehyde + NADH
   enzyme: alcohol dehydrogenase (EC 1.1.1.1) [Homo sapiens ADH1A, ADH1B, ADH1C, ADH6, ADH7, ADH5; Mus musculus Adh1, Adh7, Adh5; Saccharomyces cerevisiae S288C ADH1, ADH2, ADH3, ADH4, ADH5, SFA1; Escherichia coli K-12 yiaY, adhE, adhP, eutG, frmA; Arabidopsis thaliana ADH1, At1g22430, At1g22440, At1g32780, At1g64710, At4g22110, At5g24760, At5g42250, ADH2]; aldose reductase (EC 1.1.1.21) [Homo sapiens AKR1B1; Mus musculus Akr1b7, Akr1b8, Akr1b1; Saccharomyces cerevisiae S288C GRE3]; aryl-alcohol dehydrogenase (EC 1.1.1.90) [Homo sapiens ADH1B, ADH1C]
   note: This is a specific instance of the generic reaction with EC 1.1.1.90 .; natural substrates
   ids: MetaCyc RXN-9909; SABIO-RK 10785; BRENDA BS257271
3. 3-chlorobenzaldehyde + NAD+ + H2O = 3-chlorobenzoate + NADH
   enzyme: succinate-semialdehyde dehydrogenase [NAD(P)+] (EC 1.2.1.16) [Saccharomyces cerevisiae S288C UGA2; Escherichia coli K-12 sad]; benzaldehyde dehydrogenase (NAD+) (EC 1.2.1.28) [Homo sapiens ALDH1A1, ALDH1B1, ALDH3A1, ALDH3B1; Mus musculus Aldh1a1, Aldh1b1, Aldh3a1, Aldh3b1; Bacillus subtilis subsp. subtilis str. 168 yfmT]; aldehyde dehydrogenase (NAD+) (EC 1.2.1.3) [Homo sapiens ALDH1A1, ALDH1B1, ALDH3A2, ALDH3B2, ALDH7A1, ALDH9A1, ALDH2; Mus musculus Aldh1a1, Aldh1a7, Aldh1b1, Aldh3a2, Aldh3b2, Aldh3b3, Aldh7a1, Aldh9a1, Aldh2; Saccharomyces cerevisiae S288C ALD2, ALD3, HFD1; Arabidopsis thaliana ALDH22A1, ALDH2B4, ALDH2B7, ALDH2C4, ALDH3F1, ALDH3H1, ALDH3I1, ALDH7B4; Bacillus subtilis subsp. subtilis str. 168 ywdH, aldX, dhaS, aldY]; aminomuconate-semialdehyde dehydrogenase (EC 1.2.1.32) [Homo sapiens ALDH8A1; Mus musculus Aldh8a1]; aldehyde dehydrogenase [NAD(P)+] (EC 1.2.1.5) [Homo sapiens ALDH3A1, ALDH3B1; Mus musculus Aldh3a1, Aldh3b1; Saccharomyces cerevisiae S288C ALD4]; salicylaldehyde dehydrogenase (EC 1.2.1.65); 2-hydroxymuconate-6-semialdehyde dehydrogenase (EC 1.2.1.85)
   note: natural substrates
   ids: MetaCyc RXN-9910; BRENDA BS258056
Gene names in square brackets are Swiss-Prot proteins with that EC number.